Pathway: enterobacterial common antigen biosynthesis
Organism: Escherichia coli (strain SMS-3-5 / SECEC)

Class: Bacterial outer membrane biogenesis

Member: TDP-N-acetylfucosamine:lipid II N-acetylfucosaminyltransferase, gene wecF (EcSMS35_4157), UniProt B1LLW6, EC 2.4.1.325
  beta-D-ManNAcA-(1->4)-alpha-D-GlcNAc-di-trans,octa-cis-undecaprenyl diphosphate + dTDP-4-acetamido-4,6-dideoxy-alpha-D-galactose = alpha-D-FucNAc4-(1->4)-beta-D-ManNAcA-(1->4)-D-GlcNAc-undecaprenyl diphosphate + dTDP + H(+) [RHEA:28759]
  Location: Cell inner membrane; Peripheral membrane protein
  Evidence for the pathway: by sequence model
Member: UDP-N-acetyl-D-mannosaminuronic acid transferase, gene wecG (EcSMS35_4159), UniProt B1LLW8, EC 2.4.1.180
  UDP-N-acetyl-alpha-D-mannosaminouronate + N-acetyl-alpha-D-glucosaminyl-di-trans,octa-cis-undecaprenyl diphosphate = beta-D-ManNAcA-(1->4)-alpha-D-GlcNAc-di-trans,octa-cis-undecaprenyl diphosphate + UDP + H(+) [RHEA:28366]
  Function: Catalyzes the synthesis of Und-PP-GlcNAc-ManNAcA (Lipid II), the second lipid-linked intermediate involved in enterobacterial common antigen (ECA) synthesis.
  Evidence for the pathway: by sequence model
Member: Probable ECA polymerase, gene wzyE (EcSMS35_4158), UniProt B1LLW7
  Location: Cell inner membrane; Multi-pass membrane protein
  Function: Probably involved in the polymerization of enterobacterial common antigen (ECA) trisaccharide repeat units.
  Evidence for the pathway: by sequence model
